MNXR109631: reaction in the MetaNetX namespace

Reaction: 2-oxoglutarate + (4-chlorophenoxy)acetic acid + O2 = CO2 + H(+) + succinate + 4-chlorophenol + glyoxylate
Mass and charge balanced.
Compounds:
- 2-oxoglutarate (MNXM1368744; chebi:16810), C5H4O5, charge -2, SMILES O=C([O-])CCC(=O)C(=O)[O-]
- (4-chlorophenoxy)acetic acid (MNXM6521; chebi:1808), C8H7ClO3, charge 0, SMILES O=C(O)COC1=CC=C(Cl)C=C1
- O2 (MNXM735438; chebi:15379), O2, charge 0, SMILES O=O
- CO2 (MNXM13; chebi:16526), CO2, charge 0, SMILES O=C=O
- H(+) (MNXM1; mnx:PROTON), H, charge 1, SMILES [H+]
- succinate (MNXM25; chebi:30031), C4H4O4, charge -2, SMILES O=C([O-])CCC(=O)[O-]
- 4-chlorophenol (MNXM4999; chebi:28078), C6H5ClO, charge 0, SMILES OC1=CC=C(Cl)C=C1
- glyoxylate (MNXM69; chebi:36655), C2HO3, charge -1, SMILES O=CC(=O)[O-]
EC numbers: 1.14.11.-

The same reaction in each source database:
- KEGG R05493: 4-Chlorophenoxyacetate + 2-Oxoglutarate + Oxygen <=> 4-Chlorophenol + Glyoxylate + Succinate + CO2
- ModelSEED rxn39502: O2 + 2-Oxoglutarate + 4-CPA = CO2 + Succinate + Glyoxalate + p-Chlorophenol
